Relations between molecules in a Homo sapiens pathway from NCI Pathway Interaction Database (part 1 of 4).
Pathway Commons derived these pairs by rule from the database's reactions. Any PMIDs belong to those reactions, and may not test the pair.

- GTP affects PLCB1, PLCB3 [PMID 1328213, 8316840, 9115251, 12039967]; PLCB2 [PMID 1328213, 8316840, 9115251, 9799233, 10212262, 10766244 and 6 more]; ROCK2 [PMID 8641286, 9482732, 10364236, 14528298, 16601072, 17446864 and 3 more].
- 17beta-estradiol affects AKT1 [PMID 11029403, 11044445, 11438544, 11532940, 12431978, 15569929 and 22 more]; BCAR1 [PMID 31646340]; ESR1 [PMID 8829249, 9048584, 9439733, 9783916, 9846162, 9860891 and 381 more]; ESR2 [PMID 9860891, 10964929, 11335189, 11509743, 11583108, 11875334 and 133 more]; GNA11, GNA14, GNAL [PMID 9973260, 15231873]; GNA13 [PMID 16601072]; GNA15 [PMID 9973260, 15231873, 30165855]; GNAQ [PMID 9973260, 15231873, 23665804, 27156127, 29389661, 32088792]; GNAS [PMID 9973260, 11179685, 15231873, 30077407]; GNB1 [PMID 9973260, 15231873, 16601072]; GNG2 [PMID 9973260, 15231873, 16601072, 20660070, 30165855]; GRB2 [PMID 23094148]; IGF1R [PMID 10749889, 11813992, 14764897, 16024245, 16522720, 17555868 and 13 more]; IGF1 [PMID 1332906, 8390853, 10749889, 10843175, 11408345, 11509743 and 25 more]; MAPK11 [PMID 8622669, 9790884, 11704645, 14724572, 17535799, 22314386 and 2 more]; NOS3 [PMID 10376603, 11029403, 11044445, 11369763, 11583108, 11779577 and 14 more]; PELP1 [PMID 23665804, 29389661, 31614463, 31646340, 32088792]; PIK3CA [PMID 16029874, 29783106]; PIK3R1, SOS1, STRN; SHC1 [PMID 16024245, 23094148]; SRC [PMID 15615701, 18296501, 18544561, 20206645, 30165855, 31468104 and 1 more].
- GDP affects NOS3 [PMID 10376603, 11029403, 11044445, 11369763, 11981029, 12431978 and 1 more]; SRC [PMID 11029009, 11029403, 11369763, 11689445, 12388769, 12431978 and 13 more].
- AKT1 changes the state of NOS3 [PMID 10376602, 10376603, 10671564, 10908731, 11029403, 11044445 and 113 more].
- Each of BLK, FGR changes the state of ARFGAP1 [PMID 1708307, 8125934, 8316840, 8903320, 9115251, 9388229 and 14 more]; CALM1, CALM2, CALM3 [PMID 1708307, 8125934, 8316840, 8903320, 9115251, 9398617 and 16 more]; CHN2 [PMID 1708307, 8125934, 8316840, 8903320, 9115251, 9398617 and 14 more]; HRAS [PMID 1379346, 1708307, 7637786, 7684828, 7828890, 8125934 and 44 more]; KRAS [PMID 1708307, 8125934, 8316840, 8903320, 9115251, 9398617 and 16 more]; NFATC2 [PMID 1708307, 8125934, 8316840, 8903320, 9115251, 9398617 and 14 more]; NRAS [PMID 1379346, 1708307, 8125934, 8316840, 8903320, 9115251 and 24 more]; PRKCA [PMID 1708307, 8125934, 8316840, 8319594, 8486706, 8903320 and 22 more]; PRKCB, PRKCG [PMID 1708307, 8125934, 8316840, 8319594, 8903320, 9115251 and 16 more]; PRKCD [PMID 1708307, 7935392, 8125934, 8316840, 8319594, 8903320 and 21 more]; PRKCE [PMID 1708307, 7737351, 8125934, 8316840, 8319594, 8486706 and 20 more]; PRKCH [PMID 1708307, 8125934, 8316840, 8319594, 8903320, 9115251 and 14 more]; PRKCQ [PMID 1708307, 3919143, 8125934, 8316840, 8319594, 8903320 and 20 more]; PRRT2 [PMID 1708307, 8125934, 8316840, 8903320, 9115251, 9398617 and 15 more]; RASGRP1 [PMID 1708307, 8125934, 8316840, 8903320, 9115251, 9398617 and 15 more]; RASGRP2 [PMID 1708307, 8125934, 8316840, 8903320, 9115251, 9398617 and 15 more]; RRAS [PMID 1708307, 8125934, 8316840, 8903320, 9115251, 9228027 and 22 more]; TRPC3 [PMID 1708307, 8125934, 8316840, 8903320, 9115251, 9398617 and 14 more].
- BLNK changes the state of ARFGAP1 [PMID 1319997, 1708307, 2558572, 3144974, 8125934, 8316840 and 21 more]; CALM1, CALM2, CALM3 [PMID 1319997, 1708307, 2558572, 3144974, 8125934, 8316840 and 23 more]; CHN2 [PMID 1319997, 1708307, 2558572, 3144974, 8125934, 8316840 and 21 more]; HRAS [PMID 1319997, 1379346, 1708307, 2558572, 3144974, 7637786 and 51 more]; KRAS [PMID 1319997, 1708307, 2558572, 3144974, 8125934, 8316840 and 23 more]; NFATC2 [PMID 1319997, 1708307, 2558572, 3144974, 8125934, 8316840 and 21 more]; NRAS [PMID 1319997, 1379346, 1708307, 2558572, 3144974, 8125934 and 31 more]; PRKCA [PMID 1319997, 1374290, 1376928, 1599430, 1705565, 1708307 and 48 more]; PRKCB [PMID 1319997, 1374290, 1376928, 1599430, 1705565, 1708307 and 39 more]; PRKCD [PMID 1319997, 1374290, 1376928, 1599430, 1705565, 1708307 and 38 more]; PRKCE [PMID 1319997, 1374290, 1376928, 1599430, 1705565, 1708307 and 38 more]; PRKCG [PMID 1319997, 1374290, 1376928, 1599430, 1705565, 1708307 and 35 more]; PRKCH [PMID 1319997, 1374290, 1376928, 1599430, 1705565, 1708307 and 32 more]; PRKCQ [PMID 1319997, 1374290, 1376928, 1599430, 1705565, 1708307 and 38 more]; PRRT2 [PMID 1319997, 1708307, 2558572, 3144974, 8125934, 8316840 and 22 more]; RASGRP1 [PMID 1319997, 1374290, 1376928, 1599430, 1705565, 1708307 and 40 more]; RASGRP2 [PMID 1319997, 1374290, 1376928, 1599430, 1705565, 1708307 and 34 more]; RRAS [PMID 1319997, 1708307, 2558572, 3144974, 8125934, 8316840 and 29 more]; TRPC3 [PMID 1319997, 1374290, 1376928, 1599430, 1705565, 1708307 and 36 more].
- BTK changes the state of ARFGAP1 [PMID 1319997, 1708307, 2558572, 3144974, 8125934, 8316840 and 21 more]; CALM1, CALM2, CALM3 [PMID 1319997, 1708307, 2558572, 3144974, 8125934, 8316840 and 23 more]; CHN2 [PMID 1319997, 1708307, 2558572, 3144974, 8125934, 8316840 and 21 more]; HRAS [PMID 1319997, 1379346, 1708307, 2558572, 3144974, 7637786 and 51 more]; KRAS [PMID 1319997, 1708307, 2558572, 3144974, 8125934, 8316840 and 23 more]; NFATC2 [PMID 1319997, 1708307, 2558572, 3144974, 8125934, 8316840 and 21 more]; NRAS [PMID 1319997, 1379346, 1708307, 2558572, 3144974, 8125934 and 31 more]; PRKCA [PMID 1319997, 1374290, 1376928, 1599430, 1705565, 1708307 and 54 more]; PRKCB [PMID 1319997, 1374290, 1376928, 1599430, 1705565, 1708307 and 45 more]; PRKCD [PMID 1319997, 1374290, 1376928, 1599430, 1705565, 1708307 and 54 more]; PRKCE [PMID 1319997, 1374290, 1376928, 1599430, 1705565, 1708307 and 45 more]; PRKCG [PMID 1319997, 1374290, 1376928, 1599430, 1705565, 1708307 and 35 more]; PRKCH [PMID 1319997, 1374290, 1376928, 1599430, 1705565, 1708307 and 32 more]; PRKCQ [PMID 1319997, 1374290, 1376928, 1599430, 1705565, 1708307 and 47 more]; PRRT2 [PMID 1319997, 1708307, 2558572, 3144974, 8125934, 8316840 and 22 more]; RASGRP1 [PMID 1319997, 1374290, 1376928, 1599430, 1705565, 1708307 and 48 more]; RASGRP2 [PMID 1319997, 1374290, 1376928, 1599430, 1705565, 1708307 and 42 more]; RRAS [PMID 1319997, 1708307, 2558572, 3144974, 8125934, 8316840 and 29 more]; TRPC3 [PMID 1319997, 1374290, 1376928, 1599430, 1705565, 1708307 and 43 more].
- CBL changes the state of ARFGAP1 [PMID 1708307, 8125934, 8316840, 8903320, 9115251, 9388229 and 14 more]; CALM1, CALM2, CALM3 [PMID 1708307, 8125934, 8316840, 8903320, 9115251, 9398617 and 16 more]; CHN2 [PMID 1708307, 8125934, 8316840, 8903320, 9115251, 9398617 and 14 more]; HRAS [PMID 1379346, 1708307, 7637786, 7684828, 7828890, 8125934 and 44 more]; KRAS [PMID 1708307, 8125934, 8316840, 8903320, 9115251, 9398617 and 16 more]; NFATC2 [PMID 1708307, 8125934, 8316840, 8903320, 9115251, 9398617 and 14 more]; NRAS [PMID 1379346, 1708307, 8125934, 8316840, 8903320, 9115251 and 24 more]; PRKCA [PMID 1334462, 1708307, 2196173, 8125934, 8316840, 8319594 and 26 more]; PRKCB [PMID 1334462, 1708307, 2196173, 8125934, 8316840, 8319594 and 20 more]; PRKCD [PMID 1334462, 1708307, 2196173, 7499357, 7935392, 8125934 and 34 more]; PRKCE [PMID 1334462, 1708307, 2196173, 7737351, 8125934, 8316840 and 25 more]; PRKCG [PMID 1708307, 8125934, 8316840, 8319594, 8903320, 9115251 and 16 more]; PRKCH [PMID 1708307, 8125934, 8316840, 8319594, 8903320, 9115251 and 14 more]; PRKCQ [PMID 1334462, 1708307, 2196173, 3919143, 8125934, 8316840 and 27 more]; PRRT2 [PMID 1708307, 8125934, 8316840, 8903320, 9115251, 9398617 and 15 more]; RASGRP1 [PMID 1334462, 1708307, 2196173, 8125934, 8316840, 8903320 and 21 more]; RASGRP2 [PMID 1334462, 1708307, 2196173, 8125934, 8316840, 8903320 and 21 more]; RRAS [PMID 1708307, 8125934, 8316840, 8903320, 9115251, 9228027 and 22 more]; TRPC3 [PMID 1334462, 1708307, 2196173, 8125934, 8316840, 8903320 and 19 more].
- ESR1 changes the state of ABI1 [PMID 1374684, 1381348, 1652056, 2466336, 2833705, 7543144 and 163 more]; ABI2, WASF1 [PMID 1374684, 1381348, 1652056, 2466336, 2833705, 7543144 and 151 more]; ADAP1 [PMID 1652056, 7982920, 8052307, 9029085, 9307042, 9593664 and 24 more]; AKT1 [PMID 1374684, 1381348, 1652056, 2466336, 2833705, 7543144 and 186 more]; AKT2 [PMID 1374684, 1381348, 1652056, 2466336, 2833705, 7543144 and 149 more]; AKT3 [PMID 1374684, 1381348, 1652056, 2466336, 2833705, 7543144 and 144 more]; APC, ARHGEF4 [PMID 1652056, 7982920, 8052307, 9029085, 9307042, 9593664 and 24 more]; ARAP3 [PMID 1652056, 7982920, 8052307, 9029085, 9307042, 9593664 and 24 more]; ARF6 [PMID 1652056, 7982920, 8052307, 9029085, 9307042, 9593664 and 29 more]; BRK1, CYFIP2, NCKAP1, WASF2 [PMID 1374684, 1381348, 1652056, 2466336, 2833705, 7543144 and 159 more]; BTK [PMID 1374684, 1381348, 1652056, 2466336, 2833705, 7543144 and 159 more]; CYTH1 [PMID 1652056, 7982920, 8052307, 9029085, 9072969, 9307042 and 25 more]; CYTH2 [PMID 1652056, 7982920, 8052307, 9029085, 9072969, 9307042 and 27 more]; CYTH3 [PMID 1652056, 7982920, 8052307, 9029085, 9072969, 9307042 and 28 more]; DOK1 [PMID 1652056, 7982920, 8052307, 9029085, 9307042, 9593664 and 25 more]; EPS8 [PMID 1652056, 7982920, 8052307, 9029085, 9307042, 9593664 and 29 more]; GAB1 [PMID 1374684, 1381348, 1652056, 2466336, 2833705, 7543144 and 147 more]; GNA11, GNA14, GNA15, GNAL, GNAS [PMID 9973260, 15231873]; GNA13 [PMID 16601072]; GNAQ [PMID 9973260, 15231873, 16061840, 23665804, 27156127, 29389661 and 1 more]; GNB1, GNG2 [PMID 1374684, 1381348, 2466336, 2833705, 7543144, 7567982 and 119 more]; GSN [PMID 1652056, 7982920, 8052307, 8744948, 9029085, 9307042 and 30 more]; HRAS [PMID 1549362, 1652056, 2116237, 2121370, 2833817, 7637787 and 55 more]; IGF1R [PMID 9648927, 10749889, 14764897, 16024245, 16061840, 19815064 and 2 more]; IGF1 [PMID 9648927, 10749889, 14764897, 15809018, 16061840, 17872375 and 3 more]; ITK [PMID 1374684, 1381348, 1652056, 2466336, 2833705, 7543144 and 147 more]; MTOR [PMID 1652056, 7982920, 8052307, 9029085, 9307042, 9593664 and 28 more]; NOS3 [PMID 10376603, 11029403, 11044445, 11369763, 11981029, 12431978 and 3 more]; PDPK1 [PMID 1374684, 1381348, 1652056, 2466336, 2833705, 7543144 and 146 more]; PIK3CA [PMID 1652056, 7982920, 8052307, 9029085, 9307042, 9593664 and 23 more].
- ESR1 changes the state of RAC1 [PMID 1374684, 1381348, 1652056, 2466336, 2833705, 7543144 and 194 more]; SGK1 [PMID 1652056, 7982920, 8052307, 9029085, 9307042, 9593664 and 25 more]; SOS1 [PMID 1374684, 1381348, 1652056, 2466336, 2833705, 7543144 and 167 more]; SRC [PMID 11029009, 11689445, 12431978, 16061840, 17405905, 18296501 and 5 more]; VAV2 [PMID 1374684, 1381348, 1652056, 2466336, 2833705, 7543144 and 155 more].
- ESR2 changes the state of GNA11, GNA14, GNA15, GNAL, GNAQ, GNAS [PMID 9973260, 15231873]; GNB1, GNG2 [PMID 1374684, 1381348, 2466336, 2833705, 7543144, 7567982 and 118 more]; NOS3 [PMID 10376603, 11029403, 11044445, 11369763, 11981029, 12431978 and 2 more].
- FYN changes the state of ARFGAP1 [PMID 1708307, 8125934, 8316840, 8903320, 9115251, 9388229 and 14 more]; CALM1, CALM2, CALM3 [PMID 1708307, 8125934, 8316840, 8903320, 9115251, 9398617 and 16 more]; CHN2 [PMID 1708307, 8125934, 8316840, 8903320, 9115251, 9398617 and 15 more]; HRAS [PMID 1371879, 1377053, 1379346, 1569084, 1708307, 1721591 and 143 more]; KRAS [PMID 1371879, 1377053, 1569084, 1708307, 1721591, 1898771 and 121 more]; NFATC2 [PMID 1708307, 8125934, 8316840, 8903320, 9115251, 9398617 and 14 more]; NRAS [PMID 1371879, 1377053, 1379346, 1569084, 1708307, 1721591 and 127 more]; PRKCA [PMID 1334462, 1708307, 2196173, 8125934, 8316840, 8319594 and 26 more]; PRKCB [PMID 1334462, 1708307, 2196173, 8125934, 8316840, 8319594 and 20 more]; PRKCD [PMID 1334462, 1708307, 2196173, 7499357, 7935392, 8125934 and 35 more]; PRKCE [PMID 1334462, 1708307, 2196173, 7737351, 8125934, 8316840 and 25 more]; PRKCG [PMID 1708307, 8125934, 8316840, 8319594, 8903320, 9115251 and 16 more]; PRKCH [PMID 1708307, 8125934, 8316840, 8319594, 8903320, 9115251 and 14 more]; PRKCQ [PMID 1334462, 1708307, 2196173, 3919143, 8125934, 8316840 and 27 more]; PRRT2 [PMID 1708307, 8125934, 8316840, 8903320, 9115251, 9398617 and 15 more]; RASGRP1 [PMID 1334462, 1708307, 2196173, 8125934, 8316840, 8903320 and 21 more]; RASGRP2 [PMID 1334462, 1708307, 2196173, 8125934, 8316840, 8903320 and 21 more]; RRAS [PMID 1708307, 7997267, 8125934, 8316840, 8903320, 9032297 and 28 more]; TRPC3 [PMID 1334462, 1708307, 2196173, 8125934, 8316840, 8903320 and 19 more].
- GAB1 changes the state of ABI1 [PMID 1374684, 1381348, 1652056, 2466336, 2833705, 7543144 and 163 more]; ABI2, WASF1 [PMID 1374684, 1381348, 1652056, 2466336, 2833705, 7543144 and 151 more]; ADAP1 [PMID 1652056, 7982920, 8052307, 9029085, 9307042, 9593664 and 24 more]; AKT1 [PMID 1374684, 1381348, 1652056, 2466336, 2833705, 7543144 and 193 more]; AKT2 [PMID 1374684, 1381348, 1652056, 2466336, 2833705, 7543144 and 149 more]; AKT3 [PMID 1374684, 1381348, 1652056, 2466336, 2833705, 7543144 and 144 more]; APC, ARHGEF4 [PMID 1652056, 7982920, 8052307, 9029085, 9307042, 9593664 and 24 more]; ARAP3 [PMID 1652056, 7982920, 8052307, 9029085, 9307042, 9593664 and 24 more]; ARF6 [PMID 1652056, 7982920, 8052307, 9029085, 9307042, 9593664 and 27 more]; BRK1, CYFIP2, NCKAP1, WASF2 [PMID 1374684, 1381348, 1652056, 2466336, 2833705, 7543144 and 159 more]; BTK [PMID 1374684, 1381348, 1652056, 2466336, 2833705, 7543144 and 159 more]; CTNNA1, CTNNB1 [PMID 10376602, 10376603, 10908731, 11029009, 11029403, 11044445 and 14 more]; CYTH1 [PMID 1652056, 7982920, 8052307, 9029085, 9072969, 9307042 and 25 more]; CYTH2 [PMID 1652056, 7982920, 8052307, 9029085, 9072969, 9307042 and 27 more]; CYTH3 [PMID 1652056, 7982920, 8052307, 9029085, 9072969, 9307042 and 28 more]; DOK1 [PMID 1652056, 7982920, 8052307, 9029085, 9307042, 9593664 and 25 more]; EPS8 [PMID 1652056, 7982920, 8052307, 9029085, 9307042, 9593664 and 29 more]; GSN [PMID 1652056, 7982920, 8052307, 8744948, 9029085, 9307042 and 24 more]; HRAS [PMID 1549362, 1652056, 2116237, 2121370, 2833817, 7637787 and 55 more]; ITK [PMID 1374684, 1381348, 1652056, 2466336, 2833705, 7543144 and 147 more]; MTOR [PMID 1652056, 7982920, 8052307, 9029085, 9307042, 9593664 and 27 more]; PDPK1 [PMID 1374684, 1381348, 1652056, 2466336, 2833705, 7543144 and 147 more]; PIK3CA [PMID 1375946, 1381348, 1652056, 1718989, 7499247, 7513258 and 70 more]; PRKG1 [PMID 10376602, 10376603, 10908731, 11029009, 11029403, 11044445 and 14 more]; RAC1 [PMID 1374684, 1381348, 1652056, 2466336, 2833705, 7479768 and 354 more]; SGK1 [PMID 1652056, 7982920, 8052307, 9029085, 9307042, 9593664 and 25 more]; SOS1 [PMID 1374684, 1381348, 1652056, 2466336, 2833705, 7543144 and 167 more]; VAV2 [PMID 1374684, 1381348, 1652056, 2466336, 2833705, 7543144 and 155 more].
- Each of GNA11, GNA14, GNA15, GNAQ changes the state of PLCB1, PLCB3 [PMID 1328213, 8316840, 9115251, 12039967]; PLCB2 [PMID 1328213, 8316840, 9115251, 10766244, 10779527, 12039967 and 2 more].
- GNA13 changes the state of RHOA [PMID 7479768, 7721814, 7753201, 8276860, 8643598, 8810315 and 91 more].
- Each of GNAI1, GNAI3 changes the state of NOS3 [PMID 1883394, 8125934, 9846481, 10376603, 10677043, 11029403 and 18 more]; SRC [PMID 11007482, 11029009, 11029403, 11369763, 11689445, 12388769 and 15 more].
- GNAI2 changes the state of NOS3 [PMID 1883394, 8125934, 9846481, 10376603, 10677043, 11029403 and 18 more]; SRC [PMID 11007482, 11029009, 11029403, 11160627, 11230698, 11369763 and 20 more].
- Each of GNAO1, GNAZ changes the state of NOS3 [PMID 1883394, 8125934, 9846481, 10376603, 10677043, 11029403 and 18 more].
- Each of GNB1, GNG2 changes the state of ABI1 [PMID 1374684, 1381348, 1652056, 2466336, 2833705, 7543144 and 163 more]; ABI2, WASF1 [PMID 1374684, 1381348, 1652056, 2466336, 2833705, 7543144 and 151 more]; ADAP1 [PMID 1652056, 7982920, 8052307, 9029085, 9307042, 9593664 and 24 more]; AKT1 [PMID 1374684, 1381348, 1652056, 2466336, 2833705, 7543144 and 183 more]; AKT2 [PMID 1374684, 1381348, 1652056, 2466336, 2833705, 7543144 and 149 more]; AKT3 [PMID 1374684, 1381348, 1652056, 2466336, 2833705, 7543144 and 144 more]; APC, ARHGEF4 [PMID 1652056, 7982920, 8052307, 9029085, 9307042, 9593664 and 24 more]; ARAP3 [PMID 1652056, 7982920, 8052307, 9029085, 9307042, 9593664 and 24 more]; ARF6 [PMID 1652056, 7982920, 8052307, 9029085, 9307042, 9593664 and 27 more]; BRK1, CYFIP2, NCKAP1, WASF2 [PMID 1374684, 1381348, 1652056, 2466336, 2833705, 7543144 and 159 more]; BTK [PMID 1374684, 1381348, 1652056, 2466336, 2833705, 7543144 and 157 more]; CYTH1 [PMID 1652056, 7982920, 8052307, 9029085, 9072969, 9307042 and 25 more]; CYTH2 [PMID 1652056, 7982920, 8052307, 9029085, 9072969, 9307042 and 27 more]; CYTH3 [PMID 1652056, 7982920, 8052307, 9029085, 9072969, 9307042 and 28 more]; DOK1 [PMID 1652056, 7982920, 8052307, 9029085, 9307042, 9593664 and 25 more]; EPS8 [PMID 1652056, 7982920, 8052307, 9029085, 9307042, 9593664 and 29 more]; GAB1 [PMID 1374684, 1381348, 1652056, 2466336, 2833705, 7543144 and 147 more]; GSN [PMID 1652056, 7982920, 8052307, 8744948, 9029085, 9307042 and 24 more]; HRAS [PMID 1549362, 1652056, 2116237, 2121370, 2833817, 7637787 and 67 more]; ITK [PMID 1374684, 1381348, 1652056, 2466336, 2833705, 7543144 and 147 more]; MTOR [PMID 1652056, 7982920, 8052307, 9029085, 9307042, 9593664 and 27 more]; PDPK1 [PMID 1374684, 1381348, 1652056, 2466336, 2833705, 7543144 and 146 more]; PIK3CA [PMID 1652056, 7637810, 7982920, 8052307, 8086421, 8090789 and 40 more]; RAC1 [PMID 1374684, 1381348, 1652056, 2466336, 2833705, 7543144 and 198 more]; SGK1 [PMID 1652056, 7982920, 8052307, 9029085, 9307042, 9593664 and 25 more]; SOS1 [PMID 1374684, 1381348, 1652056, 2466336, 2833705, 7543144 and 167 more]; SRC [PMID 7513258, 10397732, 10675331, 11029009, 11029403, 11136732 and 32 more]; VAV2 [PMID 1374684, 1381348, 1652056, 2466336, 2833705, 7543144 and 155 more].
- GRAP2 changes the state of ABI1 [PMID 1374684, 1381348, 1652056, 2466336, 2833705, 7543144 and 163 more]; ABI2, WASF1 [PMID 1374684, 1381348, 1652056, 2466336, 2833705, 7543144 and 151 more]; ADAP1 [PMID 1652056, 7982920, 8052307, 9029085, 9307042, 9593664 and 24 more]; AKT1 [PMID 1374684, 1381348, 1652056, 2466336, 2833705, 7543144 and 183 more]; AKT2 [PMID 1374684, 1381348, 1652056, 2466336, 2833705, 7543144 and 149 more]; AKT3 [PMID 1374684, 1381348, 1652056, 2466336, 2833705, 7543144 and 144 more]; APC, ARHGEF4 [PMID 1652056, 7982920, 8052307, 9029085, 9307042, 9593664 and 24 more]; ARAP3 [PMID 1652056, 7982920, 8052307, 9029085, 9307042, 9593664 and 24 more]; ARF6 [PMID 1652056, 7982920, 8052307, 9029085, 9307042, 9593664 and 27 more]; ARFGAP1 [PMID 1708307, 8125934, 8316840, 8903320, 9115251, 9388229 and 14 more]; BRK1, CYFIP2, NCKAP1, WASF2 [PMID 1374684, 1381348, 1652056, 2466336, 2833705, 7543144 and 159 more]; BTK [PMID 1374684, 1381348, 1652056, 2466336, 2833705, 7518558 and 157 more]; CALM1, CALM2, CALM3 [PMID 1708307, 8125934, 8316840, 8903320, 9115251, 9398617 and 16 more]; CHN2 [PMID 1708307, 8125934, 8316840, 8903320, 9115251, 9398617 and 14 more]; CYTH1 [PMID 1652056, 7982920, 8052307, 9029085, 9072969, 9307042 and 25 more]; CYTH2 [PMID 1652056, 7982920, 8052307, 9029085, 9072969, 9307042 and 27 more]; CYTH3 [PMID 1652056, 7982920, 8052307, 9029085, 9072969, 9307042 and 28 more]; DOK1 [PMID 1652056, 7982920, 8052307, 9029085, 9307042, 9593664 and 25 more]; EPS8 [PMID 1652056, 7982920, 8052307, 9029085, 9307042, 9593664 and 29 more]; GAB1 [PMID 1374684, 1381348, 1652056, 2466336, 2833705, 7543144 and 147 more]; GSN [PMID 1652056, 7982920, 8052307, 8744948, 9029085, 9307042 and 24 more]; HRAS [PMID 1379346, 1549362, 1652056, 1708307, 2116237, 2121370 and 106 more]; ITK [PMID 1652056, 7518558, 7982920, 8052307, 8629002, 8630736 and 29 more]; KRAS [PMID 1708307, 8125934, 8316840, 8903320, 9115251, 9398617 and 16 more]; MTOR [PMID 1652056, 7982920, 8052307, 9029085, 9307042, 9593664 and 27 more]; NFATC2 [PMID 1708307, 8125934, 8316840, 8903320, 9115251, 9398617 and 14 more]; NRAS [PMID 1379346, 1708307, 8125934, 8316840, 8903320, 9115251 and 24 more]; PDPK1 [PMID 1374684, 1381348, 1652056, 2466336, 2833705, 7543144 and 146 more]; PIK3CA [PMID 1652056, 7982920, 8052307, 9029085, 9307042, 9593664 and 23 more]; PRKCA [PMID 1334462, 1708307, 2196173, 7612269, 8034732, 8125934 and 31 more].
- GRAP2 changes the state of PRKCB [PMID 1334462, 1708307, 2196173, 7612269, 8034732, 8125934 and 25 more]; PRKCD [PMID 1334462, 1708307, 2196173, 7499357, 7612269, 7935392 and 39 more]; PRKCE [PMID 1334462, 1708307, 2196173, 7612269, 7737351, 8034732 and 30 more]; PRKCG [PMID 1708307, 8125934, 8316840, 8319594, 8903320, 9115251 and 16 more]; PRKCH [PMID 1708307, 8125934, 8316840, 8319594, 8903320, 9115251 and 14 more]; PRKCQ [PMID 1334462, 1708307, 2196173, 3919143, 7612269, 8034732 and 32 more]; PRRT2 [PMID 1708307, 8125934, 8316840, 8903320, 9115251, 9398617 and 15 more]; RAC1 [PMID 1374684, 1381348, 1652056, 2466336, 2833705, 7543144 and 210 more]; RASGRP1 [PMID 1334462, 1708307, 2196173, 7612269, 8034732, 8125934 and 26 more]; RASGRP2 [PMID 1334462, 1708307, 2196173, 7612269, 8034732, 8125934 and 26 more]; RRAS [PMID 1708307, 8125934, 8316840, 8903320, 9115251, 9228027 and 22 more]; SGK1 [PMID 1652056, 7982920, 8052307, 9029085, 9307042, 9593664 and 25 more]; SOS1 [PMID 1374684, 1381348, 1652056, 2466336, 2833705, 7543144 and 156 more]; TRPC3 [PMID 1334462, 1708307, 2196173, 7612269, 8034732, 8125934 and 24 more]; VAV2 [PMID 1374684, 1381348, 1652056, 2466336, 2833705, 7543144 and 145 more].
- GRB2 changes the state of ABI1 [PMID 1372019, 1374684, 1381348, 1652056, 2466336, 2833705 and 168 more]; ABI2, WASF1 [PMID 1372019, 1374684, 1381348, 1652056, 2466336, 2833705 and 156 more]; ADAP1 [PMID 1652056, 7982920, 8052307, 9029085, 9307042, 9593664 and 24 more]; AKT1 [PMID 1372019, 1374684, 1381348, 1652056, 2466336, 2833705 and 198 more]; AKT2 [PMID 1372019, 1374684, 1381348, 1652056, 2466336, 2833705 and 154 more]; AKT3 [PMID 1372019, 1374684, 1381348, 1652056, 2466336, 2833705 and 149 more]; APC, ARHGEF4 [PMID 1652056, 7982920, 8052307, 9029085, 9307042, 9593664 and 24 more]; ARAP3 [PMID 1652056, 7982920, 8052307, 9029085, 9307042, 9593664 and 24 more]; ARF6 [PMID 1652056, 7982920, 8052307, 9029085, 9307042, 9593664 and 27 more]; BRK1, CYFIP2, NCKAP1, WASF2 [PMID 1372019, 1374684, 1381348, 1652056, 2466336, 2833705 and 164 more]; BTK [PMID 1372019, 1374684, 1381348, 1652056, 2466336, 2833705 and 157 more]; CYTH1 [PMID 1652056, 7982920, 8052307, 9029085, 9072969, 9307042 and 25 more]; CYTH2 [PMID 1652056, 7982920, 8052307, 9029085, 9072969, 9307042 and 27 more]; CYTH3 [PMID 1652056, 7982920, 8052307, 9029085, 9072969, 9307042 and 28 more]; DOK1 [PMID 1652056, 7982920, 8052307, 9029085, 9307042, 9593664 and 26 more]; EPS8, SOS1 [PMID 1652056, 7982920, 8052307, 9029085, 9307042, 9593664 and 29 more]; GAB1 [PMID 1652056, 7982920, 8052307, 9029085, 9307042, 9593664 and 33 more]; GSN [PMID 1652056, 7982920, 8052307, 8744948, 9029085, 9307042 and 24 more]; HRAS [PMID 1371879, 1377053, 1379346, 1460037, 1532814, 1549362 and 247 more]; ITK [PMID 1652056, 7518558, 7982920, 8052307, 8629002, 8630736 and 29 more]; MTOR [PMID 1614535, 1652056, 7982920, 8052307, 9029085, 9307042 and 30 more]; PDPK1 [PMID 1372019, 1374684, 1381348, 1652056, 2466336, 2833705 and 151 more]; PIK3CA [PMID 1375946, 1381348, 1652056, 1718989, 7499247, 7513258 and 62 more]; RAC1 [PMID 1372019, 1374684, 1381348, 1652056, 2466336, 2833705 and 328 more]; SGK1 [PMID 1652056, 7982920, 8052307, 9029085, 9307042, 9593664 and 25 more]; VAV2 [PMID 1372019, 1374684, 1381348, 1652056, 2466336, 2833705 and 150 more].
- HCK changes the state of ARFGAP1 [PMID 1708307, 8125934, 8316840, 8903320, 9115251, 9388229 and 14 more]; CALM1, CALM2, CALM3 [PMID 1708307, 8125934, 8316840, 8903320, 9115251, 9398617 and 16 more]; CHN2 [PMID 1708307, 8125934, 8316840, 8903320, 9115251, 9398617 and 14 more]; HRAS [PMID 1379346, 1708307, 7637786, 7684828, 7828890, 8125934 and 44 more]; KRAS [PMID 1708307, 8125934, 8316840, 8903320, 9115251, 9398617 and 22 more]; NFATC2 [PMID 1708307, 8125934, 8316840, 8903320, 9115251, 9398617 and 14 more]; NRAS [PMID 1379346, 1708307, 8125934, 8316840, 8903320, 9115251 and 24 more]; PRKCA [PMID 1334462, 1708307, 2196173, 8125934, 8316840, 8319594 and 26 more]; PRKCB [PMID 1334462, 1708307, 2196173, 8125934, 8316840, 8319594 and 20 more]; PRKCD [PMID 1334462, 1708307, 2196173, 7499357, 7935392, 8125934 and 35 more]; PRKCE [PMID 1334462, 1708307, 2196173, 7737351, 8125934, 8316840 and 25 more]; PRKCG [PMID 1708307, 8125934, 8316840, 8319594, 8903320, 9115251 and 16 more]; PRKCH [PMID 1708307, 8125934, 8316840, 8319594, 8903320, 9115251 and 14 more]; PRKCQ [PMID 1334462, 1708307, 2196173, 3919143, 8125934, 8316840 and 27 more]; PRRT2 [PMID 1708307, 8125934, 8316840, 8903320, 9115251, 9398617 and 15 more]; RASGRP1 [PMID 1334462, 1708307, 2196173, 8125934, 8316840, 8903320 and 21 more]; RASGRP2 [PMID 1334462, 1708307, 2196173, 8125934, 8316840, 8903320 and 21 more]; RRAS [PMID 1708307, 8125934, 8316840, 8903320, 9115251, 9228027 and 22 more]; TRPC3 [PMID 1334462, 1708307, 2196173, 8125934, 8316840, 8903320 and 19 more].
- HRAS changes the state of ABI1 [PMID 1652056, 7982920, 8052307, 9029085, 9307042, 9593664 and 38 more]; ABI2, WASF1 [PMID 1652056, 7982920, 8052307, 9029085, 9307042, 9593664 and 25 more]; ADAP1 [PMID 1652056, 7982920, 8052307, 9029085, 9307042, 9593664 and 24 more]; AKT1 [PMID 1652056, 7637810, 7982920, 8052307, 8524413, 8617294 and 63 more]; AKT2, AKT3 [PMID 1652056, 7982920, 8052307, 9029085, 9307042, 9512493 and 24 more]; APC, ARHGEF4 [PMID 1652056, 7982920, 8052307, 9029085, 9307042, 9593664 and 24 more]; ARAP3 [PMID 1652056, 7982920, 8052307, 9029085, 9307042, 9593664 and 24 more]; ARF6 [PMID 1652056, 7982920, 8052307, 9029085, 9307042, 9593664 and 27 more]; BRK1, CYFIP2, NCKAP1 [PMID 1652056, 7982920, 8052307, 9029085, 9307042, 9593664 and 35 more]; BTK, ITK [PMID 1652056, 7982920, 8052307, 9029085, 9307042, 9326591 and 24 more]; CYTH1 [PMID 1652056, 7982920, 8052307, 9029085, 9072969, 9307042 and 25 more]; CYTH2 [PMID 1652056, 7982920, 8052307, 9029085, 9072969, 9307042 and 27 more]; CYTH3 [PMID 1652056, 7982920, 8052307, 9029085, 9072969, 9307042 and 28 more]; DOK1 [PMID 1652056, 7982920, 8052307, 9029085, 9307042, 9593664 and 25 more]; EPS8, SOS1 [PMID 1652056, 7982920, 8052307, 9029085, 9307042, 9593664 and 29 more]; GAB1 [PMID 1652056, 7982920, 8052307, 9029085, 9307042, 9593664 and 28 more]; GSN [PMID 1652056, 7982920, 8052307, 8744948, 9029085, 9307042 and 24 more]; MTOR [PMID 1652056, 7982920, 8052307, 9029085, 9307042, 9593664 and 27 more]; PDPK1 [PMID 1652056, 7982920, 8052307, 9029085, 9307042, 9593664 and 25 more]; PIK3CA [PMID 1375946, 1381348, 1652056, 1718989, 7499247, 7513258 and 55 more]; RAC1 [PMID 1652056, 7627555, 7982920, 8052307, 9029085, 9307042 and 67 more]; RHOA [PMID 10769020, 11336673, 11870224, 12356866, 12775584, 14528298 and 3 more]; SGK1 [PMID 1652056, 7982920, 8052307, 9029085, 9307042, 9593664 and 25 more]; VAV2 [PMID 1652056, 7982920, 8052307, 9029085, 9307042, 9438848 and 25 more]; WASF2 [PMID 1652056, 7982920, 8052307, 9029085, 9307042, 9593664 and 34 more].
- Each of HSP90AA1, HSP90AB1, NOS2, NOS3 changes the state of CTNNA1, CTNNB1 [PMID 10376602, 10376603, 10908731, 11029009, 11029403, 11044445 and 14 more]; PRKG1 [PMID 10376602, 10376603, 10908731, 11029009, 11029403, 11044445 and 14 more].
- ITK changes the state of ARFGAP1 [PMID 1708307, 8125934, 8316840, 8903320, 9115251, 9388229 and 14 more]; CALM1, CALM2, CALM3 [PMID 1708307, 8125934, 8316840, 8903320, 9115251, 9398617 and 16 more]; CHN2 [PMID 1708307, 8125934, 8316840, 8903320, 9115251, 9398617 and 14 more]; HRAS [PMID 1379346, 1708307, 7637786, 7684828, 7828890, 8125934 and 44 more]; KRAS [PMID 1708307, 8125934, 8316840, 8903320, 9115251, 9398617 and 16 more]; NFATC2 [PMID 1708307, 8125934, 8316840, 8903320, 9115251, 9398617 and 14 more]; NRAS [PMID 1379346, 1708307, 8125934, 8316840, 8903320, 9115251 and 24 more]; PRKCA [PMID 1708307, 7612269, 8034732, 8125934, 8316840, 8319594 and 28 more]; PRKCB [PMID 1708307, 7612269, 8034732, 8125934, 8316840, 8319594 and 22 more]; PRKCD [PMID 1708307, 7499357, 7612269, 7935392, 8034732, 8125934 and 36 more]; PRKCE [PMID 1708307, 7612269, 7737351, 8034732, 8125934, 8316840 and 27 more]; PRKCG [PMID 1708307, 8125934, 8316840, 8319594, 8903320, 9115251 and 16 more]; PRKCH [PMID 1708307, 8125934, 8316840, 8319594, 8903320, 9115251 and 14 more]; PRKCQ [PMID 1708307, 3919143, 7612269, 8034732, 8125934, 8316840 and 29 more]; PRRT2 [PMID 1708307, 8125934, 8316840, 8903320, 9115251, 9398617 and 15 more]; RASGRP1 [PMID 1708307, 7612269, 8034732, 8125934, 8316840, 8903320 and 23 more]; RASGRP2 [PMID 1708307, 7612269, 8034732, 8125934, 8316840, 8903320 and 23 more]; RRAS [PMID 1708307, 8125934, 8316840, 8903320, 9115251, 9228027 and 22 more]; TRPC3 [PMID 1708307, 7612269, 8034732, 8125934, 8316840, 8903320 and 21 more].

Genes (118): ABI1, ABI2, ADAP1, AKT1, AKT2, AKT3, APC, ARAP3, ARF6, ARFGAP1, ARHGEF4, BCAR1, BLK, BLNK, BRK1, BTK, CALM1, CALM2, CALM3, CBL, CHN2, CTNNA1, CTNNB1, CYFIP2, CYTH1, CYTH2, CYTH3, DOK1, EPS8, ESR1, ESR2, FGR, FYN, GAB1, GNA11, GNA13, GNA14, GNA15, GNAI1, GNAI2, GNAI3, GNAL, GNAO1, GNAQ, GNAS, GNAZ, GNB1, GNG2, GRAP2, GRB2, GSN, HBEGF, HCK, HRAS, HSP90AA1, HSP90AB1, IGF1, IGF1R, ITK, KIRREL1, KRAS, LAT, LCK, LCP2, LYN, MAPK11, MMP2, MMP9, MSN, MTOR, NCKAP1, NFATC2, NOS2, NOS3, NPHS1, NPHS2, NRAS, PDGFB, PDGFRB, PDPK1, PELP1, PIK3CA, PIK3R1, PLCB1, PLCB2, PLCB3, PLCG1, PLCG2, PRKACA, PRKCA, PRKCB, PRKCD, PRKCE, PRKCG, PRKCH, PRKCQ, PRKG1, PRRT2, PTPN11, RAC1, RASGRP1, RASGRP2, RHOA, ROCK2, RRAS, SGK1, SHC1, SOS1, SRC, STRN, SYK, TRPC3, VAV1, VAV2, WASF1, WASF2, YES1, ZAP70
Small molecules (7): 17beta-estradiol; 1D-myo-inositol 1,4,5-trisphosphate; GDP; GTP; L-arginine; L-citrulline; nitric oxide

Pathway: Plasma membrane estrogen receptor signaling